POLY-CIS-POLYPRENYL-DIPHOSPHATE (cpd27799) in ModelSEED biochemistry

formula C10H17O7P2R, charge -2; SMILES *C/C(C)=C\CC/C(C)=C\COP(=O)([O-])OP(=O)([O-])O

Synonyms: a poly-cis-polyprenyl diphosphate(n); a poly-cis-polyprenyldiphosphate

MetaCyc POLY-CIS-POLYPRENYL-DIPHOSPHATE

Formed in:
- Isopentenyldiphosphate + POLY-CIS-POLYPRENYL-DIPHOSPHATE <=> PPi + POLY-CIS-POLYPRENYL-DIPHOSPHATE (rxn60839)